MNXR183962: aminomethyltransferase

Reaction: a tetrahydrofolate + N(6)-(S(8)-aminomethyldihydrolipoyl)-L-lysine residue = N(6)-dihydrolipoyl-L-lysine residue + NH4(+)
Not balanced or not checked.
Compounds:
- a tetrahydrofolate (MNXM13027; metacycM:THF-GLU-N), C19H21N7O5*, charge -1, SMILES [*]C(=O)CC[C@H](NC(=O)C1=CC=C(NC[C@H]2CNC3=C(N2)C(=O)NC(N)=N3)C=C1)C(=O)[O-]
- N(6)-(S(8)-aminomethyldihydrolipoyl)-L-lysine residue (MNXM2628; chebi:14949), C15H29N3O2S2*2, charge 0, SMILES [*]N[C@@H](CCCCNC(=O)CCCCC(S)CCSCN)C([*])=O
- N(6)-dihydrolipoyl-L-lysine residue (MNXM4426; chebi:50746), C14H26N2O2S2*2, charge 0, SMILES [*]N[C@@H](CCCCNC(=O)CCCCC(S)CCS)C([*])=O
- NH4(+) (MNXM729302; chebi:28938), H4N, charge 1, SMILES [H][N+]([H])([H])[H]
EC numbers: 2.1.2.10 (aminomethyltransferase)

The same reaction in each source database:
- ModelSEED rxn41294: AMINOMETHYLDIHYDROLIPOYL-GCVH + THF-GLU-N = NH3 + DIHYDROLIPOYL-GCVH
